Reaction: NADH (MNXM10) + 1,2-Dithiolanecaproic acid (MNXM1133007) = 7,9-Dimercaptononanoic acid (MNXM1137191) + NAD(+) (MNXM8)
Not balanced or not checked.
Compounds:
- NADH (MNXM10; chebi:57945), C21H27N7O14P2, charge -2, SMILES NC(=O)C1=CN([C@@H]2O[C@H](COP(=O)([O-])OP(=O)([O-])OC[C@H]3O[C@@H](N4C=NC5=C4N=CN=C5N)[C@H](O)[C@@H]3O)[C@@H](O)[C@H]2O)C=CC1
- 1,2-Dithiolanecaproic acid (MNXM1133007; sabiorkM:31422), C9H16O2S2, charge 0, SMILES O=C(O)CCCCCC1CCSS1
- 7,9-Dimercaptononanoic acid (MNXM1137191; sabiorkM:31423)
- NAD(+) (MNXM8; chebi:57540), C21H26N7O14P2, charge -1, SMILES NC(=O)C1=CC=C[N+]([C@@H]2O[C@H](COP(=O)([O-])OP(=O)([O-])OC[C@H]3O[C@@H](N4C=NC5=C4N=CN=C5N)[C@H](O)[C@@H]3O)[C@@H](O)[C@H]2O)=C1

The same reaction in each source database:
- SABIO-RK: NADH + H+ + 1,2-Dithiolanecaproic acid = NAD+ + 7,9-Dimercaptononanoic acid

Names: dihydrolipoyl dehydrogenase
EC numbers: 1.8.1.4 (dihydrolipoyl dehydrogenase)
Source identifiers: SABIO-RK 15303
MetaNetX MNXR194765
